Organism: Bos taurus
Source: CORUM 5.0

Subunits:
PDE6C
PDE6D

Complex: PDE6C(dimer)-PDE6D complex